Pathway or functional system: Lipoate biosynthesis
Species: Bacteria and Archaea
Database: COG database 2024

Orthologous groups:
- LplA: Lipoate-protein ligase A (COG0095; category coenzyme transport and metabolism; PDB 4TVW)
- LipA: Lipoate synthase (COG0320; category coenzyme transport and metabolism; PMID 27941785; PDB 4U0O)
- LipB: Lipoate-protein ligase B (lipoyltransferase) (COG0321; category coenzyme transport and metabolism; PMID 19798051; PDB 2QHT)
